Organism: Homo sapiens

Receptors in cell-cell communication lists:
1. NTNG2 (Netrin-G2): listed by Baccin 2019 (via LIANA), CellChatDB (via LIANA), CellChatDB v2, ConnectomeDB2025, NicheNet v1, NicheNet v2, OmniPath ligrecextra; NGL signalling; cell-cell contact; KEGG: hsa04514; inferred from the human pair; PMID 17973922, 21946559
2. NETO2 (Neuropilin and tolloid-like protein 2): listed by Cellinker (via LIANA), NicheNet v2
3. PRSS55 (Serine protease 55): listed by Cellinker (via LIANA), NicheNet v2
4. NTNG1 (Netrin-G1): listed by NicheNet v1; predicted
5. PARD3 (Partitioning defective 3 homolog): listed by Cellinker (via LIANA)
6. PARD6A (Partitioning defective 6 homolog alpha): listed by Cellinker (via LIANA)
7. PRKCZ (Protein kinase C zeta type): listed by Cellinker (via LIANA)

Ligand: LRRC4
Protein name: Leucine-rich repeat-containing protein 4